MNXR178752: TRANS-RXNAVI-26433.ce.brachyexp.CPD-5861_CPD-5861

Reaction: 2-deoxy-D-galactopyranose (MNXM734612) [side 1] = 2-deoxy-D-galactopyranose (MNXM734612) [side 2]
Mass and charge balanced. Transport between compartments.

The same reaction in each source database:
- ModelSEED rxn29420 (TRANS-RXNAVI-26433.ce.brachyexp.CPD-5861_CPD-5861): 2-Deoxy-D-galactose [outside] = 2-Deoxy-D-galactose [inside]
